H3-3A: pathway-derived functional interactions
Reactome functional interaction network. Organism: Homo sapiens.

- H3-3A acts on [activation, same complex, shared input] CBX5, PRMT6.
- H3-3A acts on [activation] CCNH, CDK7, ERCC2, ERCC3, GTF2H1, GTF2H2, GTF2H3, GTF2H4, GTF2H5, MNAT1.
- H3-3A acts on [catalysis, shared input] SUMO2, UBE2I.
- H3-3A acts on and is acted on by [activation, catalysis, expression control] TBP.
- H3-3A acts on and is acted on by [activation, catalysis, same complex, shared input] HDAC1, SIN3A.
- H3-3A acts on and is acted on by [activation, catalysis] POLR1A, POLR1B, POLR1C, POLR1D, POLR1E, POLR1F, POLR1G, POLR1H, TAF1A, TAF1B, TAF1C, TAF1D.
- H3-3A acts on and is acted on by [catalysis, same complex, same reaction, shared input] H3C1, H3C15, H4C1.
- H3-3A acts on and is inhibited (-) by [activation, inhibition, same complex, same reaction, shared input] EGR2.
- H3-3A acts on and is inhibited (-) by [activation, inhibition] HOXB3.
- H3-3A inhibits (-) [inhibition, same complex, same reaction, shared input] KMT2A, POLR2A, POLR2B, POLR2C, POLR2D, POLR2G, POLR2I, POLR2J.
- H3-3A inhibits (-) [inhibition, same complex, shared input] GATA1, KMT2B, PRMT1, SETD1A, ZFPM1.
- H3-3A inhibits (-) and is acted on by [activation, catalysis, inhibition] KDM6B.
- H3-3A inhibits (-) and is acted on by [catalysis, inhibition, same complex, same reaction, shared input] ASH2L, DPY30, EP300, KMT2C, KMT2D, RBBP5, WDR5.
- H3-3A inhibits (-) and is acted on by [catalysis, inhibition, same complex, shared input] KAT2B.
- H3-3A is acted on by [activation, catalysis, inhibition, same complex, same reaction, shared input] POLR2E, POLR2F, POLR2H, POLR2K, POLR2L.
- H3-3A is acted on by [activation, catalysis, same complex, shared input] SIRT1.
- H3-3A is acted on by [activation, same complex, shared input] ATRX, DAXX.
- H3-3A is acted on by [activation, same complex] AJUBA.
- H3-3A is acted on by [activation] AURKB, AURKC, HOXA1, INCENP, NPY4R2, RB1, RPS6KA5.
- H3-3A is acted on by [catalysis, same complex, same reaction, shared input] KDM6A, NCOA6, PAGR1, PAXIP1.
- H3-3A is acted on by [catalysis, same complex, shared input] ATF7IP, CHD3, CHD4, DNMT1, DNMT3A, DNMT3B, DNMT3L, EED, EZH2, HDAC2, MBD3, METTL23, MORC2, MPHOSPH8, MTA1, MTA2, MTA3, PPHLN1, RBBP4, RBBP7, RRP8, SETDB1, SUV39H1, SUZ12, TASOR.
- H3-3A is acted on by [catalysis, shared input] HIRA, NPM2.
- H3-3A is acted on by [catalysis] ACTB, ACTL6A, AICDA, ARID1A, ARID1B, ARID4B, BAZ1B, BAZ2A, BCL7A, BCL7B, BCL7C, C19ORF84, DDX21, DEK, DPF1, DPF2, DPF3, EHMT1, EHMT2, ERCC6, JMJD1C, KAT2A, KDM5A, KDM5B, MAPK11, MAPK14, MAPKAPK3, MYBBP1A, MYO1C, PIWIL4, PRDM9, SAP130, SAP18, SAP30, SAP30BP, SAP30L, SF3B1, SMARCA2, SMARCA4, SMARCA5, SMARCB1, SMARCC1, SMARCC2, SMARCD1, SMARCD2, SMARCD3, SMARCE1, SPOCD1, SS18, SS18L1, SUDS3, TTF1, UNG.
- H3-3A is acted on by [expression control, same complex, same reaction, shared input] ESR1.
- H3-3A is acted on by [expression control, same reaction] JUND.
- H3-3A is acted on by [expression control] BCLAF1, SIX5, TAF7.
- H3-3A is functionally linked, without direction, to [activation, inhibition] CDK5, UBTF.
- H3-3A is functionally linked, without direction, to [same complex, same reaction, shared input] CBFB, CBX4, H2AC6, HOXB1, MBD2, MEIS1, NCOA3, ORC1, PBX1, PKNOX1, RUNX1, RXRA.
- H3-3A is functionally linked, without direction, to [same complex, same reaction] RARA, RARG.
- H3-3A is functionally linked, without direction, to [same complex, shared input] ACD, AEBP2, AGO1, AGO2, AKAP8, APCS, AR, ATF2, BMI1, CBX2, CBX3, CBX6, CBX8, CCNC, CDK4, CDK8, COMMD3, CREBBP, DPPA3, FOS, FOXA1, GATA3, GPS2, H1-8, H2AX, HDAC3, JARID2, JUN, KDM1A, KDM4B, KDM4C, MAFB, MED1, MED10, MED12, MED13, MED14, MED16, MED17, MED20, MED23, MED24, MED27, MED30, MED31, MED4, MED6, MED7, MTF2, MTREX, NCOA1, NCOA2, NCOA4, NCOR1, NCOR2, NR5A2, PAX6, PHC1, PHC2, PHC3, PHF1, PHF19, PKN1, POT1, POU2F1, PPARG, PPARGC1A, PPARGC1B, PRKAG1, PRKAR2A, PRKAR2B, RBM7, RING1, RNF2, SCMH1, SIRT6, STPG4, TBL1X, TBL1XR1, TERF1, TERF2, TERF2IP, TET3, TINF2, TRIM28, UHRF1, ZCCHC8, ZNF217, ZNF93.
- H3-3A is functionally linked, without direction, to [same complex] CTCF, MAPK3, PCGF2, RARB, YY1.
- H3-3A is functionally linked, without direction, to [same reaction] CNOT6, CNOT9, FOSB, PIAS2, RAD21, SMC1A, SMC3, STAG1, STAG2, ZNF335.
- H3-3A is functionally linked, without direction, to [shared input] FABP4, H3-4.